An enzyme

Reaction
2 formate + NAD+ + 2 oxidized ferredoxin [iron-sulfur] cluster = 2 CO2 + NADH + H+ + 2 reduced ferredoxin [iron-sulfur] cluster

Reactions in KEGG
2 Formate + NAD+ + 2 Oxidized ferredoxin <=> 2 CO2 + NADH + H+ + 2 Reduced ferredoxin (R11818)

Substrates
formate; NAD+; oxidized ferredoxin [iron-sulfur] cluster

Products
CO2; NADH; H+; reduced ferredoxin [iron-sulfur] cluster

This enzyme is formate dehydrogenase (NAD+, ferredoxin).
EC 1.17.1.11
Class: Oxidoreductases > Acting on CH or CH2 groups > With NAD+ or NADP+ as acceptor
Systematic name: formate:NAD+, ferredoxin oxidoreductase
Also called: electron-bifurcating formate dehydrogenase

Comment
The enzyme complex, isolated from the bacterium Gottschalkia acidurici, couples the reduction of NAD+ and the reduction of ferredoxin with formate via flavin-based electron bifurcation.

Orthologs
formate dehydrogenase (NAD+, ferredoxin) subunit C (hylC, K22340)
formate dehydrogenase (NAD+, ferredoxin) subunit A (hylA, K22338)
formate dehydrogenase (NAD+, ferredoxin) subunit B (hylB, K22339)
formate dehydrogenase (NAD+, ferredoxin) subunit (fdhF2, K22341)

History
EC 1.17.1.11 created 2015 as EC 1.2.1.93, transferred 2017 to EC 1.17.1.11

References
Wang S et al. Clostridium acidurici electron-bifurcating formate dehydrogenase. Appl Environ Microbiol 79:6176-9 (2013) PMID:23872566
